EC 3.4.24.B4: matrix metalloproteinase-13 (BRENDA) (part 5 of 13)
Reaction: proteolytic degradation of proteins

Inhibitors (-) (continued):
- N-(4-fluoro-3-methoxybenzyl)-6-(2-(((2S,5R)-5-(hydroxymethyl)-1,4-dioxan-2-yl)methyl)-2H-tetrazol-5-yl)-2-methylpyrimidine-4-carboxamide (i.e. PF152, a non-hydroxamic acid and a potent and highly selective MMP-13 inhibitor, that binds the S1' active site pocket of the enzyme and is not a ligand to the catalytic zinc atom); Homo sapiens [Settle 2010]
- N-(4-fluoro-3-methoxybenzyl)-6-(2-(((2S,5R)-5-(hydroxymethyl)-1,4-dioxan-2-yl)methyl)-2H-tetrazol-5-yl)-2-methylpyrimidine-4-carboxamide (i.e. PF152, a potent and highly selective MMP-13 inhibitor, that binds the S1' active site pocket of the enzyme, is not a ligand to the catalytic zinc atom, and dose-dependently decreases cartilage degradation ex vivo. PF152 treatment of osteoarthritis dogs reduces cartilage lesions and decreased biomarkers of type II collagen and aggrecan degradation); Canis lupus familiaris [Settle 2010]
- N-([4'-[(1-benzofuran-2-ylcarbonyl)amino]biphenyl-4-yl]sulfonyl)valine; Homo sapiens [Li 2011]
- N-([4'-[(1-benzofuran-2-ylcarbonyl)amino]biphenyl-4-yl]sulfonyl)valine (50% inhibition at 1.3 nM, comparison with inhibition of matrix metalloproteinases MMP-2, MMP-14); Bos taurus [Wu 2005]
- N-([4'-[([3-methyl-4-[(methylsulfonyl)amino]-1-benzofuran-2-yl]carbonyl)amino]biphenyl-4-yl]sulfonyl)-L-threonine; Homo sapiens [Li 2009]
- N-([4'-[([3-methyl-4-[(methylsulfonyl)amino]-1-benzofuran-2-yl]carbonyl)amino]biphenyl-4-yl]sulfonyl)-L-valine; Homo sapiens [Li 2009]
- N-([4'-[([4-[(1-methoxy-2-methyl-1-oxopropan-2-yl)oxy]-3-methyl-1-benzofuran-2-yl]carbonyl)amino]biphenyl-4-yl]sulfonyl)-L-valine; Homo sapiens [Li 2009]
- N-([4'-[([4-[(2-carboxypropan-2-yl)oxy]-1-benzofuran-2-yl]carbonyl)amino]biphenyl-4-yl]sulfonyl)-L-valine; Homo sapiens [Li 2011]
- N-([4'-[([5-[(methylsulfonyl)amino]-1-benzofuran-2-yl]carbonyl)amino]biphenyl-4-yl]sulfonyl)valine (50% inhibition at 0.43 nM, comparison with inhibition of matrix metalloproteinases MMP-2, MMP-14); Bos taurus [Wu 2005]
- N-(cyclohexylmethyl)-4-(4-methylphenoxy)benzamide; Homo sapiens [De Savi 2011]
- N-(pyridin-4-ylmethyl)biphenyl-4-carboxamide; Homo sapiens [De Savi 2011]
- N-[(1S)-1-cyclohexyl-2-(methylamino)-2-oxoethyl]-5-(3-[[(furan-2-ylcarbonyl)amino]methyl]phenyl)furan-2-carboxamide; Homo sapiens [Gao 2010]
- N-[(1S)-1-cyclohexyl-2-(methylamino)-2-oxoethyl]-5-(4-ethoxyphenyl)furan-2-carboxamide; Homo sapiens [Heim-Riether 2009]
- N-[(1S)-1-cyclohexyl-2-(methylamino)-2-oxoethyl]-5-(4-methoxyphenyl)furan-2-carboxamide; Homo sapiens [Heim-Riether 2009]
- N-[(1S)-1-cyclohexyl-2-(methylamino)-2-oxoethyl]-5-(4-methylphenyl)furan-2-carboxamide; Homo sapiens [Heim-Riether 2009]
- N-[(1S)-1-cyclohexyl-2-(methylamino)-2-oxoethyl]-5-(4-phenoxyphenyl)furan-2-carboxamide; Homo sapiens [Heim-Riether 2009]
- N-[(1S)-1-cyclohexyl-2-(methylamino)-2-oxoethyl]-5-[3-([[(2-methylfuran-3-yl)carbonyl]amino]methyl)phenyl]furan-2-carboxamide; Homo sapiens [Gao 2010]
- N-[(1S)-1-cyclohexyl-2-(methylamino)-2-oxoethyl]-5-[4-(1H-pyrazol-3-ylmethoxy)phenyl]furan-2-carboxamide; Homo sapiens [Heim-Riether 2009]
- N-[(1S)-1-cyclohexyl-2-(methylamino)-2-oxoethyl]-5-[4-(methylcarbamoyl)phenyl]furan-2-carboxamide; Homo sapiens [Heim-Riether 2009]
- N-[(1S)-1-cyclohexyl-2-(methylamino)-2-oxoethyl]-5-[4-(methylsulfamoyl)phenyl]furan-2-carboxamide; Homo sapiens [Heim-Riether 2009]
- N-[(1S)-1-cyclohexyl-2-(methylamino)-2-oxoethyl]-5-[4-[(1,5-dimethyl-1H-pyrazol-3-yl)methoxy]phenyl]furan-2-carboxamide; Homo sapiens [Heim-Riether 2009, Gao 2010]
- N-[(1S)-1-cyclohexyl-2-(methylamino)-2-oxoethyl]-5-[4-[(1-methyl-1H-pyrazol-3-yl)methoxy]phenyl]furan-2-carboxamide; Homo sapiens [Heim-Riether 2009]
- N-[(1S)-1-cyclohexyl-2-(methylamino)-2-oxoethyl]-5-[4-[(5-methyl-1H-pyrazol-3-yl)methoxy]phenyl]furan-2-carboxamide; Homo sapiens [Heim-Riether 2009]
- N-[(1S)-1-cyclohexyl-2-(methylamino)-2-oxoethyl]-5-[4-[(6-methylpyridin-2-yl)methoxy]phenyl]furan-2-carboxamide; Homo sapiens [Heim-Riether 2009]
- N-[(1S)-1-cyclohexyl-2-(methylamino)-2-oxoethyl]-5-[4-[(methylsulfonyl)amino]phenyl]furan-2-carboxamide; Homo sapiens [Heim-Riether 2009]
- N-[(4'-[[(3,4-dimethyl-1-benzofuran-2-yl)carbonyl]amino]biphenyl-4-yl)sulfonyl]-L-valine; Homo sapiens [Li 2009]
- N-[(4'-[[(3-methyl-4-phenoxy-1-benzofuran-2-yl)carbonyl]amino]biphenyl-4-yl)sulfonyl]-L-valine; Homo sapiens [Li 2009]
- N-[(4'-[[(3-methyl-4-phenyl-1-benzofuran-2-yl)carbonyl]amino]biphenyl-4-yl)sulfonyl]-L-valine; Homo sapiens [Li 2009]
- N-[(4'-[[(4-amino-3-methyl-1-benzofuran-2-yl)carbonyl]amino]biphenyl-4-yl)sulfonyl]-L-valine; Homo sapiens [Li 2009]
- N-[(4'-[[(4-cyano-3-methyl-1-benzofuran-2-yl)carbonyl]amino]biphenyl-4-yl)sulfonyl]-L-valine; Homo sapiens [Li 2009]
- N-[(4'-[[(4-ethenyl-3-methyl-1-benzofuran-2-yl)carbonyl]amino]biphenyl-4-yl)sulfonyl]-L-valine; Homo sapiens [Li 2009]
- N-[(4'-[[(4-ethoxy-3-methyl-1-benzofuran-2-yl)carbonyl]amino]biphenyl-4-yl)sulfonyl]-L-valine; Homo sapiens [Li 2009]
- N-[(4'-[[(4-ethyl-3-methyl-1-benzofuran-2-yl)carbonyl]amino]biphenyl-4-yl)sulfonyl]-L-valine; Homo sapiens [Li 2009]
- N-[(4'-[[(4-hydroxy-3-methyl-1-benzofuran-2-yl)carbonyl]amino]biphenyl-4-yl)sulfonyl]-L-valine; Homo sapiens [Li 2009]
- N-[(4'-[[(4-methoxy-1-benzofuran-2-yl)carbonyl]amino]biphenyl-4-yl)sulfonyl]valine (50% inhibition at 2.33 nM, comparison with inhibition of matrix metalloproteinases MMP-2, MMP-14); Bos taurus [Wu 2005]
- N-[(4'-[[(4-methoxy-3-methyl-1-benzofuran-2-yl)carbonyl]amino]biphenyl-4-yl)sulfonyl]-L-valine; Homo sapiens [Li 2009]
- N-[(4'-[[(5-amino-1-benzofuran-2-yl)carbonyl]amino]biphenyl-4-yl)sulfonyl]valine (50% inhibition at 1.5 nM, comparison with inhibition of matrix metalloproteinases MMP-2, MMP-14); Bos taurus [Wu 2005]
- N-[(4'-[[(5-chloro-1-benzofuran-2-yl)carbonyl]amino]biphenyl-4-yl)sulfonyl]valine (50% inhibition at 0.6 nM, comparison with inhibition of matrix metalloproteinases MMP-2, MMP-14); Bos taurus [Wu 2005]
- N-[(4'-[[(5-methoxy-1-benzofuran-2-yl)carbonyl]amino]biphenyl-4-yl)sulfonyl]valine (50% inhibition at 0.66 nM, comparison with inhibition of matrix metalloproteinases MMP-2, MMP-14); Bos taurus [Wu 2005]
- N-[(4'-[[(5-nitro-1-benzofuran-2-yl)carbonyl]amino]biphenyl-4-yl)sulfonyl]valine (50% inhibition at 0.7 nM, comparison with inhibition of matrix metalloproteinases MMP-2, MMP-14); Bos taurus [Wu 2005]
- N-[(4-[5-[([3-methyl-4-[(methylsulfonyl)amino]-1-benzofuran-2-yl]carbonyl)amino]pyridin-2-yl]phenyl)sulfonyl]-L-threonine (replacing a backbone benzene with a pyridine and valine with threonine results in greatly reduced plasma protein binding of the compound); Homo sapiens [Li 2009]
- N-[(4-[5-[([3-methyl-4-[(methylsulfonyl)amino]-1-benzofuran-2-yl]carbonyl)amino]pyridin-2-yl]phenyl)sulfonyl]-L-valine; Homo sapiens [Li 2009]
- N-[2-(4,5-dihydro-1,3-oxazol-2-yl)-1H-indol-5-yl]acetamide; Homo sapiens [Taylor 2011]
- N-[2-(4-[benzyl[2-(hydroxycarbamoyl)-4,6-dimethylphenyl]sulfamoyl]phenoxy)ethyl]-1-benzofuran-2-carboxamide (WAY-170523); Homo sapiens [Li 2011]
- N-[3-(5-[[(1S)-1-cyclohexyl-2-(methylamino)-2-oxoethyl]carbamoyl]furan-2-yl)benzyl]-1,5-dimethyl-1H-pyrazole-3-carboxamide; Homo sapiens [Gao 2010]
- N-[3-(5-[[(1S)-1-cyclohexyl-2-(methylamino)-2-oxoethyl]carbamoyl]furan-2-yl)benzyl]-1-methyl-1H-imidazole-2-carboxamide; Homo sapiens [Gao 2010]
- N-[3-(5-[[(1S)-1-cyclohexyl-2-(methylamino)-2-oxoethyl]carbamoyl]furan-2-yl)benzyl]-1-methyl-1H-pyrazole-3-carboxamide; Homo sapiens [Gao 2010]
- N-[3-(5-[[(1S)-1-cyclohexyl-2-(methylamino)-2-oxoethyl]carbamoyl]furan-2-yl)benzyl]-1-methyl-1H-pyrazole-4-carboxamide; Homo sapiens [Gao 2010]
- N-[3-(5-[[(1S)-1-cyclohexyl-2-(methylamino)-2-oxoethyl]carbamoyl]furan-2-yl)benzyl]-2-(trifluoromethyl)pyrimidine-4-carboxamide; Homo sapiens [Gao 2010]
- N-[3-(5-[[(1S)-1-cyclohexyl-2-(methylamino)-2-oxoethyl]carbamoyl]furan-2-yl)benzyl]-2-methyl-1,3-thiazole-4-carboxamide; Homo sapiens [Gao 2010]
- N-[3-(5-[[(1S)-1-cyclohexyl-2-(methylamino)-2-oxoethyl]carbamoyl]furan-2-yl)benzyl]-3-methylfuran-2-carboxamide; Homo sapiens [Gao 2010]
- N-[3-(5-[[(1S)-1-cyclohexyl-2-(methylamino)-2-oxoethyl]carbamoyl]furan-2-yl)benzyl]-3-methylpyridine-2-carboxamide; Homo sapiens [Gao 2010]
- N-[3-(5-[[(1S)-1-cyclohexyl-2-(methylamino)-2-oxoethyl]carbamoyl]furan-2-yl)benzyl]-5-ethylpyridine-3-carboxamide; Homo sapiens [Gao 2010]
- N-[3-(5-[[(1S)-1-cyclohexyl-2-(methylamino)-2-oxoethyl]carbamoyl]furan-2-yl)benzyl]-5-methylfuran-2-carboxamide; Homo sapiens [Gao 2010]
- N-[3-(5-[[(1S)-1-cyclohexyl-2-(methylamino)-2-oxoethyl]carbamoyl]furan-2-yl)benzyl]-6-(trifluoromethyl)pyridine-2-carboxamide; Homo sapiens [Gao 2010]
- N-[3-(5-[[(1S)-1-cyclohexyl-2-(methylamino)-2-oxoethyl]carbamoyl]furan-2-yl)benzyl]-6-methylpyridine-2-carboxamide; Homo sapiens [Gao 2010]
- N-[3-(5-[[(1S)-1-cyclohexyl-2-(methylamino)-2-oxoethyl]carbamoyl]furan-2-yl)benzyl]-7-methylimidazo[1,2-a]pyridine-2-carboxamide; Homo sapiens [Gao 2010]
- N-[3-(5-[[(1S)-1-cyclohexyl-2-(methylamino)-2-oxoethyl]carbamoyl]furan-2-yl)benzyl]-8-methylimidazo[1,2-a]pyridine-2-carboxamide; Homo sapiens [Gao 2010]
- N-[3-(5-[[(1S)-1-cyclohexyl-2-(methylamino)-2-oxoethyl]carbamoyl]furan-2-yl)benzyl]imidazo[1,2-a]pyridine-2-carboxamide; Homo sapiens [Gao 2010]
- N-[3-(5-[[(1S)-1-cyclohexyl-2-(methylamino)-2-oxoethyl]carbamoyl]furan-2-yl)benzyl]pyridine-2-carboxamide; Homo sapiens [Gao 2010, Li 2011]
- N-[3-(5-[[(1S)-1-cyclohexyl-2-(methylamino)-2-oxoethyl]carbamoyl]furan-2-yl)benzyl]pyridine-3-carboxamide; Homo sapiens [Gao 2010]
- N-[3-(5-[[(1S)-1-cyclohexyl-2-(methylamino)-2-oxoethyl]carbamoyl]furan-2-yl)benzyl]pyridine-4-carboxamide; Homo sapiens [Gao 2010]
- N-[3-(5-[[(1S)-1-cyclohexyl-2-(methylamino)-2-oxoethyl]carbamoyl]furan-2-yl)benzyl]pyrimidine-4-carboxamide; Homo sapiens [Gao 2010]
- N-[3-(5-[[1-cyclopropyl-2-(methylamino)-2-oxoethyl]carbamoyl]furan-2-yl)benzyl]-2-(trifluoromethyl)pyrimidine-4-carboxamide; Homo sapiens [Gao 2010]
- N-[3-(5-[[1-cyclopropyl-2-(methylamino)-2-oxoethyl]carbamoyl]furan-2-yl)benzyl]-6-(trifluoromethyl)pyridine-2-carboxamide; Homo sapiens [Gao 2010]
- N-[3-(5-[[2-(methylamino)-2-oxo-1-(tetrahydro-2H-pyran-4-yl)ethyl]carbamoyl]furan-2-yl)benzyl]-2-(trifluoromethyl)pyrimidine-4-carboxamide; Homo sapiens [Gao 2010]
- N-[3-(5-[[2-(methylamino)-2-oxo-1-(tetrahydro-2H-pyran-4-yl)ethyl]carbamoyl]furan-2-yl)benzyl]-6-(trifluoromethyl)pyridine-2-carboxamide; Homo sapiens [Gao 2010]
- N-[3-(5-[[3-hydroxy-3-methyl-1-(methylamino)-1-oxobutan-2-yl]carbamoyl]furan-2-yl)benzyl]-2-(trifluoromethyl)pyrimidine-4-carboxamide; Homo sapiens [Gao 2010]
- N-[3-(5-[[3-hydroxy-3-methyl-1-(methylamino)-1-oxobutan-2-yl]carbamoyl]furan-2-yl)benzyl]-6-(trifluoromethyl)pyridine-2-carboxamide; Homo sapiens [Gao 2010]
- N-[3-(5-[[3-methyl-1-(methylamino)-1-oxobutan-2-yl]carbamoyl]furan-2-yl)benzyl]-2-(trifluoromethyl)pyrimidine-4-carboxamide; Homo sapiens [Gao 2010]
- N-[3-(5-[[3-methyl-1-(methylamino)-1-oxobutan-2-yl]carbamoyl]furan-2-yl)benzyl]-6-(trifluoromethyl)pyridine-2-carboxamide; Homo sapiens [Gao 2010]
- N-[3-(dimethylamino)propyl]-4-(4-methylphenoxy)benzamide; Homo sapiens [De Savi 2011]
- N-[4-(5-[[(1S)-1-cyclohexyl-2-(methylamino)-2-oxoethyl]carbamoyl]furan-2-yl)phenyl]-1-benzofuran-2-carboxamide; Homo sapiens [Heim-Riether 2009]
- N-[4-(5-[[(1S)-1-cyclohexyl-2-(methylamino)-2-oxoethyl]carbamoyl]furan-2-yl)phenyl]-1-methyl-1H-pyrazole-3-carboxamide; Homo sapiens [Heim-Riether 2009]
- N-[4-(5-[[(1S)-1-cyclohexyl-2-(methylamino)-2-oxoethyl]carbamoyl]furan-2-yl)phenyl]-4,5-dimethylfuran-2-carboxamide; Homo sapiens [Heim-Riether 2009]
- N-[4-(5-[[(1S)-1-cyclohexyl-2-(methylamino)-2-oxoethyl]carbamoyl]furan-2-yl)phenyl]-5-methyl-1H-pyrazole-3-carboxamide; Homo sapiens [Heim-Riether 2009]
- N-[4-(5-[[(1S)-1-cyclohexyl-2-(methylamino)-2-oxoethyl]carbamoyl]furan-2-yl)phenyl]-5-methylfuran-2-carboxamide; Homo sapiens [Heim-Riether 2009]
- N-[4-(5-[[(1S)-1-cyclohexyl-2-(methylamino)-2-oxoethyl]carbamoyl]furan-2-yl)phenyl]-6-methylpyridine-2-carboxamide; Homo sapiens [Heim-Riether 2009]
- N-[4-(morpholin-4-yl)butyl]-1-benzofuran-2-carboxamide (i.e. CL-82198); Homo sapiens [Li 2011]
- N-[[(3-phenyl-1,2-oxazol-5-yl)methyl]carbamothioyl]benzamide (competitive, is synergic with acetohydroxamic acid); Homo sapiens [Li 2011]
- N-[[(4,5-dihydro-5-thioxo-1,3,4-thiadiazol-2-yl)amino]carbonyl]-L-phenylalanine; Mus musculus [Mukhin 2006]
- N-[[4'-([[3-methyl-4-(methylamino)-1-benzofuran-2-yl]carbonyl]amino)biphenyl-4-yl]sulfonyl]-L-valine; Homo sapiens [Li 2009]
- N-[[4'-([[3-methyl-4-(morpholin-4-yl)-1-benzofuran-2-yl]carbonyl]amino)biphenyl-4-yl]sulfonyl]-L-valine; Homo sapiens [Li 2009]
- N-[[4'-([[3-methyl-4-(prop-1-yn-1-yl)-1-benzofuran-2-yl]carbonyl]amino)biphenyl-4-yl]sulfonyl]-L-valine; Homo sapiens [Li 2009]
- N-[[4'-([[4-(3-hydroxypropyl)-3-methyl-1-benzofuran-2-yl]carbonyl]amino)biphenyl-4-yl]sulfonyl]-L-valine; Homo sapiens [Li 2009]
- N-[[4'-([[4-(3-methoxypropyl)-3-methyl-1-benzofuran-2-yl]carbonyl]amino)biphenyl-4-yl]sulfonyl]-L-valine; Homo sapiens [Li 2009]
- N-[[4'-([[4-(acetylamino)-3-methyl-1-benzofuran-2-yl]carbonyl]amino)biphenyl-4-yl]sulfonyl]-L-valine; Homo sapiens [Li 2009]
- N-[[4'-([[4-(dimethylamino)-3-methyl-1-benzofuran-2-yl]carbonyl]amino)biphenyl-4-yl]sulfonyl]-L-valine; Homo sapiens [Li 2009]
- N-[[4'-([[4-(furan-2-yl)-3-methyl-1-benzofuran-2-yl]carbonyl]amino)biphenyl-4-yl]sulfonyl]-L-valine; Homo sapiens [Li 2009]
- N-[[4'-([[5-(acetylamino)-1-benzofuran-2-yl]carbonyl]amino)biphenyl-4-yl]sulfonyl]valine (50% inhibition at 0.98 nM, comparison with inhibition of matrix metalloproteinases MMP-2, MMP-14); Bos taurus [Wu 2005]
- N-[[4-(4-fluorophenoxy)phenyl]sulfonyl]-N-[1-(hydroxycarbamoyl)cyclopentyl]-b-alanine; Homo sapiens [Li 2011]
- N-[[4-(5-[[(4-cyano-3-methyl-1-benzofuran-2-yl)carbonyl]amino]pyridin-2-yl)phenyl]sulfonyl]-L-valine; Homo sapiens [Li 2009]
- N-benzyl-4-(4-methylphenoxy)benzamide; Homo sapiens [De Savi 2011]
- N-hydroxy-1-(2-methoxyethyl)-4-([4-[4-(phenylcarbamoyl)piperidin-1-yl]phenyl]sulfonyl)piperidine-4-carboxamide; Homo sapiens [Kolodziej 2010b]
- N-hydroxy-1-(4-methoxyphenyl)sulfonyl-4-(4-biphenylcarbonyl)piperazine-2-carboxamide; Mus musculus [Mukhin 2006]
- N-hydroxy-2,2-dimethyl-4-[[4-(pyridin-4-yloxy)phenyl]sulfonyl]thiomorpholine-3-carboxamide; Homo sapiens [Li 2011]
- N-hydroxy-2,6-dimethoxy-3-[[(4-methoxyphenyl)sulfonyl](pyridin-3-ylmethyl)amino]pyridine-4-carboxamide; Homo sapiens [Li 2011]
- N-hydroxy-2-(N-isopropoxy-4'-(methylthio)biphenyl-4-ylsulfonamido)acetamide; Homo sapiens [Nuti 2009]
- N-hydroxy-2-(N-isopropoxy-4'-methoxybiphenyl-4-ylsulfonamido)acetamide; Homo sapiens [Nuti 2009]
- N-hydroxy-2-(N-isopropoxy-4-phenoxyphenylsulfonamido)-acetamide; Homo sapiens [Nuti 2009]
- N-hydroxy-2-(N-isopropoxy-5-(4-methoxyphenyl)thiophene-2-sulfonamido)acetamide; Homo sapiens [Nuti 2009]
- N-hydroxy-2-[(2-methylpropyl)(naphthalen-2-ylsulfonyl)amino]acetamide; Homo sapiens [Tommasi 2011]
- N-hydroxy-2-[(naphthalen-2-ylsulfonyl)amino]acetamide; Homo sapiens [Tommasi 2011]
- N-hydroxy-2-[[(4-methoxyphenyl)sulfonyl](pyridin-3-ylmethyl)amino]-3-methylbenzamide; Homo sapiens [Li 2011]
- N-hydroxy-3-methyl-2-(methyl[[4-(pyridin-4-yloxy)phenyl]sulfonyl]amino)benzamide; Homo sapiens [Li 2011]
- N-hydroxy-3-methyl-N2-(3-methylbutyl)-N2-(naphthalen-2-ylsulfonyl)-D-valinamide; Homo sapiens [Tommasi 2011]
- N-hydroxy-4-([4-[(4-hydroxybut-2-yn-1-yl)oxy]phenyl]sulfonyl)-2,2-dimethylthiomorpholine-3-carboxamide; Homo sapiens [Li 2011]
- N-hydroxy-4-([4-[4-(2-hydroxyphenyl)piperidin-1-yl]phenyl]sulfonyl)tetrahydro-2H-pyran-4-carboxamide (pH not specified in the publication, temperature not specified in the publication); Homo sapiens [Kolodziej 2010a]
- N-hydroxy-4-([4-[4-(2-methoxyphenyl)piperazin-1-yl]phenyl]sulfonyl)tetrahydro-2H-pyran-4-carboxamide (pH not specified in the publication, temperature not specified in the publication); Homo sapiens [Kolodziej 2010a]
- N-hydroxy-4-([4-[4-(2-methoxyphenyl)piperidin-1-yl]phenyl]sulfonyl)tetrahydro-2H-pyran-4-carboxamide (pH not specified in the publication, temperature not specified in the publication); Homo sapiens [Kolodziej 2010a]
- N-hydroxy-4-([4-[4-(2-methylphenyl)piperazin-1-yl]phenyl]sulfonyl)tetrahydro-2H-pyran-4-carboxamide (pH not specified in the publication, temperature not specified in the publication); Homo sapiens [Kolodziej 2010a]
- N-hydroxy-4-([4-[4-(2-methylphenyl)piperidin-1-yl]phenyl]sulfonyl)tetrahydro-2H-pyran-4-carboxamide (pH not specified in the publication, temperature not specified in the publication); Homo sapiens [Kolodziej 2010a]
- N-hydroxy-4-([4-[4-(3,3,6-trimethoxycyclohexa-1,5-dien-1-yl)piperidin-1-yl]phenyl]sulfonyl)tetrahydro-2H-pyran-4-carboxamide (pH not specified in the publication, temperature not specified in the publication); Homo sapiens [Kolodziej 2010a]
- N-hydroxy-4-([4-[4-(3-methoxyphenyl)piperazin-1-yl]phenyl]sulfonyl)tetrahydro-2H-pyran-4-carboxamide (pH not specified in the publication, temperature not specified in the publication); Homo sapiens [Kolodziej 2010a]
- N-hydroxy-4-([4-[4-(4,4,6-trimethoxycyclohexa-1,5-dien-1-yl)piperidin-1-yl]phenyl]sulfonyl)tetrahydro-2H-pyran-4-carboxamide (pH not specified in the publication, temperature not specified in the publication); Homo sapiens [Kolodziej 2010a]
- N-hydroxy-4-([4-[4-(4-methoxy-2-methylphenyl)piperidin-1-yl]phenyl]sulfonyl)tetrahydro-2H-pyran-4-carboxamide (pH not specified in the publication, temperature not specified in the publication); Homo sapiens [Kolodziej 2010a]
- N-hydroxy-4-([4-[4-(4-methoxyphenoxy)butoxy]phenyl]sulfonyl)tetrahydro-2H-pyran-4-carboxamide; Homo sapiens [Fobian 2011]
- N-hydroxy-4-([4-[4-(4-methoxyphenyl)piperazin-1-yl]phenyl]sulfonyl)tetrahydro-2H-pyran-4-carboxamide (pH not specified in the publication, temperature not specified in the publication); Homo sapiens [Kolodziej 2010a]
- N-hydroxy-4-([4-[4-(4-methylphenyl)piperazin-1-yl]phenyl]sulfonyl)tetrahydro-2H-pyran-4-carboxamide (pH not specified in the publication, temperature not specified in the publication); Homo sapiens [Kolodziej 2010a]
- N-hydroxy-4-([4-[4-(naphthalen-1-yl)piperidin-1-yl]phenyl]sulfonyl)tetrahydro-2H-pyran-4-carboxamide (pH not specified in the publication, temperature not specified in the publication); Homo sapiens [Kolodziej 2010a]
- N-hydroxy-4-([4-[4-oxo-4-(piperidin-1-yl)butoxy]phenyl]sulfonyl)tetrahydro-2H-pyran-4-carboxamide; Homo sapiens [Fobian 2011]
- N-hydroxy-4-[(4-[3-[(4-methoxybenzoyl)amino]propoxy]phenyl)sulfonyl]tetrahydro-2H-pyran-4-carboxamide; Homo sapiens [Fobian 2011]
- N-hydroxy-4-[(4-[4-[(4-methoxyphenyl)amino]-4-oxobutoxy]phenyl)sulfonyl]tetrahydro-2H-pyran-4-carboxamide; Homo sapiens [Fobian 2011]
- N-hydroxy-4-[(4-[4-[2-(trifluoromethyl)phenyl]piperidin-1-yl]phenyl)sulfonyl]tetrahydro-2H-pyran-4-carboxamide (pH not specified in the publication, temperature not specified in the publication); Homo sapiens [Kolodziej 2010a]
- N-hydroxy-4-[(4-[4-[2-methoxy-5-(propan-2-yl)phenyl]piperidin-1-yl]phenyl)sulfonyl]tetrahydro-2H-pyran-4-carboxamide (pH not specified in the publication, temperature not specified in the publication); Homo sapiens [Kolodziej 2010a]
- N-hydroxy-4-[(4-[4-[3-(trifluoromethyl)phenyl]piperazin-1-yl]phenyl)sulfonyl]tetrahydro-2H-pyran-4-carboxamide (pH not specified in the publication, temperature not specified in the publication); Homo sapiens [Kolodziej 2010a]
- N-hydroxy-4-[(4-[4-[4-(trifluoromethyl)phenyl]piperazin-1-yl]phenyl)sulfonyl]tetrahydro-2H-pyran-4-carboxamide (pH not specified in the publication, temperature not specified in the publication); Homo sapiens [Kolodziej 2010a]
- N-hydroxy-4-[[4-(3-[[4-(trifluoromethoxy)benzoyl]amino]propoxy)phenyl]sulfonyl]tetrahydro-2H-pyran-4-carboxamide; Homo sapiens [Fobian 2011]
- N-hydroxy-4-[[4-(4-[methyl[4-(trifluoromethoxy)phenyl]amino]-4-oxobutoxy)phenyl]sulfonyl]tetrahydro-2H-pyran-4-carboxamide; Homo sapiens [Fobian 2011]
- N-hydroxy-4-[[4-(4-oxo-4-[[4-(trifluoromethoxy)phenyl]amino]butoxy)phenyl]sulfonyl]tetrahydro-2H-pyran-4-carboxamide; Homo sapiens [Fobian 2011]
- N-hydroxy-4-[[4-(4-phenylpiperazin-1-yl)phenyl]sulfonyl]tetrahydro-2H-pyran-4-carboxamide (pH not specified in the publication, temperature not specified in the publication); Homo sapiens [Kolodziej 2010a]
- N-hydroxy-4-[[4-(4-phenylpiperidin-1-yl)phenyl]sulfonyl]tetrahydro-2H-pyran-4-carboxamide (pH not specified in the publication, temperature not specified in the publication); Homo sapiens [Kolodziej 2010a]
- N-hydroxy-4-[[4-(phenylsulfanyl)phenyl]sulfonyl]-1-(prop-2-yn-1-yl)piperidine-4-carboxamide (i.e. SC-276); Homo sapiens [Fobian 2011]
- N-hydroxy-N2-(2-methylpropyl)-N2-(naphthalen-2-ylsulfonyl)-D-valinamide; Homo sapiens [Tommasi 2011]
- N-hydroxy-N2-(3-methylbutyl)-N2-(2,3,3a,7a-tetrahydro-1-benzofuran-5-ylsulfonyl)-D-valinamide; Homo sapiens [Tommasi 2011]
- N-hydroxy-N2-(3-methylbutyl)-N2-(naphthalen-2-ylsulfonyl)-5-phenyl-D-norvalinamide; Homo sapiens [Tommasi 2011]
- N-hydroxy-N2-(3-methylbutyl)-N2-(naphthalen-2-ylsulfonyl)-D-leucinamide; Homo sapiens [Tommasi 2011]
- N-hydroxy-N2-(3-methylbutyl)-N2-(naphthalen-2-ylsulfonyl)-D-threoninamide; Homo sapiens [Tommasi 2011]
- N-hydroxy-N2-(3-methylbutyl)-N2-(naphthalen-2-ylsulfonyl)-D-valinamide; Homo sapiens [Tommasi 2011]
- N-hydroxy-N2-(3-methylbutyl)-N2-(quinolin-2-ylsulfonyl)-D-valinamide; Homo sapiens [Tommasi 2011]
- N-hydroxy-N2-(3-methylbutyl)-N2-(quinolin-3-ylsulfonyl)-D-valinamide; Homo sapiens [Tommasi 2011]
- N-hydroxy-N2-(3-methylbutyl)-N2-(quinolin-6-ylsulfonyl)-D-valinamide; Homo sapiens [Tommasi 2011]
- N-hydroxy-N2-(3-methylbutyl)-N2-[(6-propoxynaphthalen-2-yl)sulfonyl]-D-valinamide; Homo sapiens [Tommasi 2011]
- N-hydroxy-N2-(3-methylbutyl)-N2-[[6-(2-methylpropoxy)naphthalen-2-yl]sulfonyl]-D-valinamide; Homo sapiens [Tommasi 2011]
- N-hydroxy-N2-(naphthalen-2-ylsulfonyl)-N2-(2-phenylethyl)-D-valinamide; Homo sapiens [Tommasi 2011]
- N-hydroxy-N2-(naphthalen-2-ylsulfonyl)-N2-(3-phenylpropyl)-D-valinamide; Homo sapiens [Tommasi 2011]
- N-hydroxy-N2-(naphthalen-2-ylsulfonyl)-N2-(pyridin-2-ylmethyl)-D-valinamide; Homo sapiens [Tommasi 2011]
- N-hydroxy-N2-(naphthalen-2-ylsulfonyl)-N2-(pyridin-3-ylmethyl)-D-valinamide; Homo sapiens [Tommasi 2011]
- N-hydroxy-N2-(naphthalen-2-ylsulfonyl)-N2-(pyridin-4-ylmethyl)-D-valinamide; Homo sapiens [Tommasi 2011]
- N-hydroxy-N2-[(4-methoxyphenyl)sulfonyl]-N2-(pyridin-4-ylmethyl)valinamide; Homo sapiens [Li 2011]
- N-hydroxy-N2-[(6-hydroxynaphthalen-2-yl)sulfonyl]-N2-(3-methylbutyl)-D-valinamide; Homo sapiens [Tommasi 2011]
- N-hydroxy-N2-[(6-methoxynaphthalen-2-yl)sulfonyl]-N2-(3-methylbutyl)-D-valinamide; Homo sapiens [Tommasi 2011]
- N-hydroxy-N2-[(7-hydroxynaphthalen-2-yl)sulfonyl]-N2-(3-methylbutyl)-D-valinamide; Homo sapiens [Tommasi 2011]
- N-hydroxy-N2-[(7-methoxynaphthalen-2-yl)sulfonyl]-N2-(3-methylbutyl)-D-valinamide; Homo sapiens [Tommasi 2011]
- N-hydroxy-N2-[2-(morpholin-4-yl)ethyl]-N2-(naphthalen-2-ylsulfonyl)-D-valinamide; Homo sapiens [Tommasi 2011]
- N-hydroxy-N2-[[6-(3-methylbutoxy)naphthalen-2-yl]sulfonyl]-N2-(3-methylbutyl)-D-valinamide; Homo sapiens [Tommasi 2011]
- N-hydroxy-N2-methyl-3-[(4-phenoxyphenyl)sulfonyl]-L-alaninamide; Homo sapiens [Li 2011]
- N-methyl-4-(4-methylphenoxy)-N-(pyridin-4-ylmethyl)benzamide; Homo sapiens [De Savi 2011]
- N-methyl-4-(4-methylphenoxy)benzamide; Homo sapiens [De Savi 2011]
- N2,N5-bis(3-methylbenzyl)-6-oxo-1,6-dihydropyrimidine-2,5-dicarboxamide (compound shows about 75fold selectivity over metalloproteases MMP3, MMP12); Homo sapiens [Lu 2013]
- N2,N5-bis(4-fluoro-3-methylbenzyl)-6-oxo-1,6-dihydropyrimidine-2,5-dicarboxamide (compound shows about 65fold and 47fold selectivity over metalloproteases MMP3, MMP12, respectively); Homo sapiens [Lu 2013]
- N2-(2,3-dihydro-1,4-benzodioxin-6-ylsulfonyl)-N-hydroxy-N2-(3-methylbutyl)-D-valinamide; Homo sapiens [Tommasi 2011]
- N2-(3a,7a-dihydro-1-benzothiophen-5-ylsulfonyl)-N-hydroxy-N2-(3-methylbutyl)-D-valinamide; Homo sapiens [Tommasi 2011]
- N2-(biphenyl-4-ylsulfonyl)-N-hydroxy-N2-(2-methylpropyl)glycinamide; Homo sapiens [Nuti 2009]
- N2-(biphenyl-4-ylsulfonyl)-N-hydroxy-N2-(propan-2-yloxy)-L-valinamide; Homo sapiens [Nuti 2009]
- N2-(biphenyl-4-ylsulfonyl)-N-hydroxy-N2-(propan-2-yloxy)glycinamide; Homo sapiens [Nuti 2009]
- N2-(biphenyl-4-ylsulfonyl)-N-hydroxyglycinamide; Homo sapiens [Nuti 2009]
- N2-({4'-[(4-chlorobenzyl)oxy]biphenyl-4-yl}sulfonyl)-N-hydroxy-N2-(propan-2-yloxy)glycinamide; Homo sapiens [Nuti 2009]
- N2-[(2S)-2-[[(4-benzylbenzyl)(hydroxy)phosphoryl]methyl]-4-phenylbutanoyl]-N,3-dimethyl-L-valinamide; Homo sapiens [Li 2011]
- N2-[(2S)-2-[[(4-benzylbenzyl)(hydroxy)phosphoryl]methyl]-6-phenoxyhexanoyl]-N,3-dimethyl-L-valinamide; Homo sapiens [Li 2011]
- N2-[(3,4-dimethoxyphenyl)sulfonyl]-N-hydroxy-N2-(3-methylbutyl)-D-valinamide; Homo sapiens [Tommasi 2011]
- N2-[(4'-bromobiphenyl-4-yl)sulfonyl]-N-hydroxy-D-valinamide; Homo sapiens [Li 2011]
- N2-[(4'-bromobiphenyl-4-yl)sulfonyl]-N-hydroxy-D-valinamide (a nonselective inhibitor); Rattus norvegicus [Li 2011]
- N2-[(6-ethoxynaphthalen-2-yl)sulfonyl]-N-hydroxy-N2-(3-methylbutyl)-D-valinamide; Homo sapiens [Tommasi 2011]
- N2-[(6-ethylnaphthalen-2-yl)sulfonyl]-N-hydroxy-N2-(3-methylbutyl)-D-valinamide; Homo sapiens [Tommasi 2011]
- N2-[(7-ethoxynaphthalen-2-yl)sulfonyl]-N-hydroxy-N2-(3-methylbutyl)-D-valinamide; Homo sapiens [Tommasi 2011]
- N2-[2-(dimethylamino)ethyl]-N-hydroxy-N2-(naphthalen-2-ylsulfonyl)-D-valinamide; Homo sapiens [Tommasi 2011]
- N2-[[6-(benzyloxy)naphthalen-2-yl]sulfonyl]-N-hydroxy-N2-(3-methylbutyl)-D-valinamide; Homo sapiens [Tommasi 2011]
- N2-benzyl-N-hydroxy-N2-(naphthalen-2-ylsulfonyl)-D-valinamide; Homo sapiens [Tommasi 2011]
- N2-ethyl-1H-indole-2,5-dicarboxamide; Homo sapiens [Taylor 2011]
- O-tert-butyl-N-hydroxy-N2-(3-methylbutyl)-N2-(naphthalen-2-ylsulfonyl)-D-serinamide; Homo sapiens [Tommasi 2011]
- P53 (down-regulation of enzyme expression, possibly contributes to the dysregulation of the enzyme observed in cancer); Homo sapiens [Leeman 2002]
- PD-331179; Homo sapiens, Mus musculus [Mak 2010]
- Ro32-3555 (a broad-spectrum MMP inhibitor); Homo sapiens [Baragi 2009]
- RS 102,481 (a small molecule preferential inhibitor of MMP13); Mus musculus, Rattus norvegicus [Li 2011]
- RS 102,481 (a small molecule preferential inhibitor of MMP13, the compound is able to potently inhibit the release of type II collagen degradation peptides from human osteoarthritis articular cartilage explants); Homo sapiens [Li 2011]
- SC-276; Homo sapiens [Fobian 2011]
- SM-25453; Homo sapiens [Kohno 2006]
- TIMP-2; Homo sapiens [Maskos 2007]
- tissue matrix metalloproteinase inhibitor fragments of TIMP-1; Homo sapiens [Knaeuper 1997]
- tissue matrix metalloproteinase inhibitor fragments of TIMP-2; Homo sapiens [Knaeuper 1997]
- tissue matrix metalloproteinase inhibitor hybrid N.TIMP-1/C.TIMP-2 (complex formation is not affected by the C-terminal domain of the enzyme, inhibition mechanism, wild-type enzyme and enzyme fragment 249-451); Homo sapiens [Knaeuper 1997]
- tissue matrix metalloproteinase inhibitor TIMP-1 (1:1 stoichiometric fashion); Homo sapiens [Knaeuper 1996]
- tissue matrix metalloproteinase inhibitor TIMP-1 (complex formation is promoted by the C-terminal domain of the enzyme, inhibition mechanism, wild-type enzyme and enzyme fragment 249-451); Homo sapiens [Knaeuper 1997]
- tissue matrix metalloproteinase inhibitor TIMP-2 (1:1 stoichiometric fashion); Homo sapiens [Knaeuper 1996]
- tissue matrix metalloproteinase inhibitor TIMP-2 (complex formation is not affected by the C-terminal domain of the enzyme, inhibition mechanism, wild-type enzyme and enzyme fragment 249-451); Homo sapiens [Knaeuper 1997]
- tissue matrix metalloproteinase inhibitor TIMP-3 (1:1 stoichiometric fashion); Homo sapiens [Knaeuper 1996]
- tissue matrix metalloproteinase inhibitor TIMP-3 (complex formation is promoted by the C-terminal domain of the enzyme, inhibition mechanism, wild-type enzyme and enzyme fragment 249-451); Homo sapiens [Knaeuper 1997]
- tissue matrix metalloproteinase inhibitor-1 (in a ratio of enzyme to inhibitor of 1:1); Homo sapiens [Leeman 2002]
- tissue matrix metalloproteinase inhibitor-2 (in a ratio of enzyme to inhibitor of 1:1); Homo sapiens [Leeman 2002]
- tissue matrix metalloproteinase inhibitor-3 (fast inhibition, in a ratio of enzyme to inhibitor of 1:1); Homo sapiens [Leeman 2002]
- transforming growth factor-beta1 (i.e. TGFbeta1, accelerates the decay of the enzymes mRNA and decreased enzyme expression in osteoblasts); Homo sapiens [Leeman 2002]

References:
[Leeman 2002] Leeman, M.F.; Curran, S.; Murray, G.I. The structure, regulation, and function of human matrix metalloproteinase-13 (2002), Crit. Rev. Biochem. Mol. Biol., 37, 149-166.
[Knaeuper 1996] Knaeuper, V.; Lopez-Otin, C.; Smith, B.; Knight, G.; Murphy, G. Biochemical characterization of human collagenase-3 (1996), J. Biol. Chem., 271, 1544-1550.
[Knaeuper 1997] Knaeuper, V.; Cowell, S.; Smith, B.; Lopez-Otin, C.; O'Shea, M.; Morris, H.; Zardi, L.; Murphy, G. The role of the C-terminal domain of human collagenase-3 (MMP-13) in the activation of procollagenase-3, substrate specificity, and tissue inhibitor of metalloproteinase interaction (1997), J. Biol. Chem., 272, 7608-7616.
[Kohno 2006] Kohno, T.; Hochigai, H.; Yamashita, E.; Tsukihara, T.; Kanaoka, M. Crystal structures of the catalytic domain of human stromelysin-1 (MMP-3) and collagenase-3 (MMP-13) with a hydroxamic acid inhibitor SM-25453 (2006), Biochem. Biophys. Res. Commun., 344, 315-322.
[Wu 2005] Wu, J.; Rush, T.S.; Hotchandani, R.; Du, X.; Geck, M.; Collins, E.; Xu, Z.B.; Skotnicki, J.; Levin, J.I.; Lovering, F.E. Identification of potent and selective MMP-13 inhibitors (2005), Bioorg. Med. Chem. Lett., 15, 4105-4109.
[Maskos 2007] Maskos, K.; Lang, R.; Tschesche, H.; Bode, W. Flexibility and variability of TIMP binding: X-ray structure of the complex between collagenase-3/MMP-13 and TIMP-2 (2007), J. Mol. Biol., 366, 1222-1231.
[Mukhin 2006] Mukhin, Y.V.; Gooz, M.; Raymond, J.R.; Garnovskaya, M.N. Collagenase-2 and -3 mediate epidermal growth factor receptor transactivation by bradykinin B2 receptor in kidney cells (2006), J. Pharmacol. Exp. Ther., 318, 1033-1043.
[Kolodziej 2010a] Kolodziej, S.A.; Hockerman, S.L.; Boehm, T.L.; Carroll, J.N.; DeCrescenzo, G.A.; McDonald, J.J.; Mischke, D.A.; Munie, G.E.; Fletcher, T.R.; Rico, J.G.; Stehle, N.W.; Swearingen, C.; Becker, D.P. Orally bioavailable dual MMP-1/MMP-14 sparing, MMP-13 selective alpha-sulfone hydroxamates (2010), Bioorg. Med. Chem. Lett., 20, 3557-3560.
[Baragi 2009] Baragi, V.M.; Becher, G.; Bendele, A.M.; Biesinger, R.; Bluhm, H.; Boer, J.; Deng, H.; Dodd, R.; Essers, M.; Feuerstein, T. et al. A new class of potent matrix metalloproteinase 13 inhibitors for potential treatment of osteoarthritis: Evidence of histologic and clinical efficacy without musculoskeletal toxicity in rat models (2009), Arthritis Rheum., 60, 2008-2018.
[Settle 2010] Settle, S.; Vickery, L.; Nemirovskiy, O.; Vidmar, T.; Bendele, A.; Messing, D.; Ruminski, P.; Schnute, M.; Sunyer, T. Cartilage degradation biomarkers predict efficacy of a novel highly selective matrix metalloproteinase 13 inhibitor in a dog model of osteoarthritis: Multivariate analysis confirmed that modulation of type II collagen aggrecan degradation peptides paralle (2010), Arthritis Rheum., 62, 3006-3015.
[Li 2009] Li, W.; Hu, Y.; Li, J.; Thomason, J.R.; DeVincentis, D.; Du, X.; Wu, J.; Hotchandani, R.; Rush, T.S.; Skotnicki, J.S.; Tam, S.; Chockalingam, P.S.; Morris, E.A.; Levin, J.I. 3,4-Disubstituted benzofuran P1 MMP-13 inhibitors: optimization of selectivity and reduction of protein binding (2009), Bioorg. Med. Chem. Lett., 19, 4546-4550.
[Heim-Riether 2009] Heim-Riether, A.; Taylor, S.J.; Liang, S.; Gao, D.A.; Xiong, Z.; Michael August, E.; Collins, B.K.; Farmer, B.T.; Haverty, K.; Hill-Drzewi, M.; Junker, H.D.; Mariana Margarit, S.; Moss, N.; Neumann, T.; Proudfoot, J.R.; Keenan, L.S.; Sekul, R.; Zhang, Q.; Li, J.; Farrow, N.A. Improving potency and selectivity of a new class of non-Zn-chelating MMP-13 inhibitors (2009), Bioorg. Med. Chem. Lett., 19, 5321-5324.
[Kolodziej 2010b] Kolodziej, S.A.; Hockerman, S.L.; DeCrescenzo, G.A.; McDonald, J.J.; Mischke, D.A.; Munie, G.E.; Fletcher, T.R.; Stehle, N.; Swearingen, C.; Becker, D.P. MMP-13 selective isonipecotamide alpha-sulfone hydroxamates (2010), Bioorg. Med. Chem. Lett., 20, 3561-3564.
[Gao 2010] Gao, D.A.; Xiong, Z.; Heim-Riether, A.; Amodeo, L.; August, E.M.; Cao, X.; Ciccarelli, L.; Collins, B.K.; Harrington, K.; Haverty, K.; Hill-Drzewi, M.; Li, X.; Liang, S.; Margarit, S.M.; Moss, N.; Nagaraja, N.; Proudfoot, J.; Roman, R.; Schlyer, S.; Keenan, L.S.; Taylor, S.; Wellenzohn, B.; Wiedenmayer, D.; Li, J.; Farrow, N.A. SAR studies of non-zinc-chelating MMP-13 inhibitors: improving selectivity and metabolic stability (2010), Bioorg. Med. Chem. Lett., 20, 5039-5043.
[Mak 2010] Mak, I.W.; Seidlitz, E.P.; Cowan, R.W.; Turcotte, R.E.; Popovic, S.; Wu, W.C.; Singh, G.; Ghert, M. Evidence for the role of matrix metalloproteinase-13 in bone resorption by giant cell tumor of bone (2010), Hum. Pathol., 41, 1320-1329.
[Nuti 2009] Nuti, E.; Casalini, F.; Avramova, S.I.; Santamaria, S.; Cercignani, G.; Marinelli, L.; La Pietra, V.; Novellino, E.; Orlandini, E.; Nencetti, S.; Tuccinardi, T.; Martinelli, A.; Lim, N.H.; Visse, R.; Nagase, H.; Rossello, A. N-O-isopropyl sulfonamido-based hydroxamates: design, synthesis and biological evaluation of selective matrix metalloproteinase-13 inhibitors as potential therapeutic agents for osteoarthritis (2009), J. Med. Chem., 52, 4757-4773.
[Li 2011] Li, J.J.; Johnson, A.R. Selective MMP13 inhibitors (2011), Med. Res. Rev., 31, 863-894.
[Fobian 2011] Fobian, Y.M.; Freskos, J.N.; Barta, T.E.; Bedell, L.J.; Heintz, R.; Kassab, D.J.; Kiefer, J.R.; Mischke, B.V.; Molyneaux, J.M.; Mullins, P.; Munie, G.E.; Becker, D.P. MMP-13 selective alpha-sulfone hydroxamates: Identification of selective P1 amides (2011), Bioorg. Med. Chem. Lett., 21, 2823-2825.
[De Savi 2011] De Savi, C.; Morley, A.D.; Ting, A.; Nash, I.; Karabelas, K.; Wood, C.M.; James, M.; Norris, S.J.; Karoutchi, G.; Rankine, N.; Hamlin, G.; Macfaul, P.A.; Ryan, D.; Baker, S.V.; Hargreaves, D.; Gerhardt, S. Selective non zinc binding inhibitors of MMP13 (2011), Bioorg. Med. Chem. Lett., 21, 4215-4219.
[Tommasi 2011] Tommasi, R.A.; Weiler, S.; McQuire, L.W.; Rogel, O.; Chambers, M.; Clark, K.; Doughty, J.; Fang, J.; Ganu, V.; Grob, J.; Goldberg, R.; Goldstein, R.; Lavoie, S.; Kulathila, R.; Macchia, W.; Melton, R.; Springer, C.; Walker, M.; Zhang, J.; Zhu, L.; Shultz, M. Potent and selective 2-naphthylsulfonamide substituted hydroxamic acid inhibitors of matrix metalloproteinase-13 (2011), Bioorg. Med. Chem. Lett., 21, 6440-6445.
[Taylor 2011] Taylor, S.J.; Abeywardane, A.; Liang, S.; Muegge, I.; Padyana, A.K.; Xiong, Z.; Hill-Drzewi, M.; Farmer, B.; Li, X.; Collins, B.; Li, J.X.; Heim-Riether, A.; Proudfoot, J.; Zhang, Q.; Goldberg, D.; Zuvela-Jelaska, L.; Zaher, H.; Li, J.; Farrow, N.A. Fragment-based discovery of indole inhibitors of matrix metalloproteinase-13 (2011), J. Med. Chem., 54, 8174-8187.
[Lu 2013] Lu, H.; Wang, S.; Li, Q.; Wang, Y. Design, synthesis and evaluation of 6-oxo-1, 6-dihydropyrimidine-2,5-dicarboxamide derivatives as MMP 13 inhibitors (2013), Chem. Res. Chin. Univ., 29, 67-70.